EC 1.1.1.196: 15-hydroxyprostaglandin-D dehydrogenase (NADP+) (BRENDA)
Synonyms: 15-hydroxy PGD2 dehydrogenase, 15-hydroxy prostaglandin dehydrogenase (NADP+), dehydrogenase, 15-hydroxyprostaglandin (nicotinamide adenine dinucleotide phosphate), dehydrogenase, prostaglandin D2, NADP+-dependent 15-hydroxyprostaglandin dehydrogenase, NADP+-linked 15-hydroxyprostaglandin dehydrogenase, NADP+-linkedprostaglandin D2 dehydrogenase, NADP+-specific 15-hydroxyprostaglandindehydrogenase, NADP-PGD2 dehydrogenase, prostaglandin D2 dehydrogenase, prostaglandin-D 15-dehydrogenase (NADP+)
BRENDA pathways: arachidonic acid metabolism
KEGG pathways: Arachidonic acid metabolism
MetaCyc pathways: C20 prostanoid biosynthesis

Protein in Sus scrofa: swine [Watanabe 1980, Shimizu 1982, Tokumoto 1982]
Natural substrates and products in Sus scrofa: prostaglandin D2 + NADP+ -> 15-ketoprostaglandin D2 + NADPH + H+ [Shimizu 1982]; prostaglandin D2 + NADP+ -> 15-ketoprostaglandin D2 + NADPH + H+ (specific inactivation of prostaglandin D2 in the brain, in the central nervous system and also in blood platelets) [Tokumoto 1982]
Substrates and products in Sus scrofa: prostaglandin A2 + NADP+ -> 15-ketoprostaglandin A2 + NADPH + H+ (poor substrate for this enzyme, rates of reaction being less than 10% of that with prostaglandin D2) [Watanabe 1980]; prostaglandin B2 + NADP+ -> 15-ketoprostaglandin B2 + NADPH + H+ (poor substrate for this enzyme, rates of reaction being less than 10% of that with prostaglandin D2) [Watanabe 1980]; prostaglandin D2 + NADP+ -> 15-ketoprostaglandin D2 + NADPH + H+ [Watanabe 1980, Tokumoto 1982]; prostaglandin D3 + NADP+ -> 15-ketoprostaglandin D3 + NADPH + H+ (poor substrate for this enzyme, rates of reaction being less than 10% of that with prostaglandin D2) [Watanabe 1980]; prostaglandin E2 + NADP+ -> 15-ketoprostaglandin E2 + NADPH + H+ (poor substrate for this enzyme, rates of reaction being less than 10% of that with prostaglandin D2) [Watanabe 1980]; prostaglandin F2alpha + NADP+ -> 15-ketoprostaglandin F2alpha + NADPH + H+ (poor substrate for this enzyme, rates of reaction being less than 10% of that with prostaglandin D2) [Watanabe 1980]; 15-keto-DELTA13-prostaglandin + NADP+ -> ? + NADPH [Shimizu 1982]; prostaglandin D1 + NADP+ -> 15-ketoprostaglandin D1 + NADPH + H+ [Tokumoto 1982]; prostaglandin E2 + NADP+ -> 15-ketoprostaglandin E2 + NADPH + H+ [Tokumoto 1982]; prostaglandin F2alpha + NADP+ -> 15-ketoprostaglandin F2alpha + NADPH + H+ [Tokumoto 1982]; prostaglandin I2 + NADP+ -> 15-ketoprostaglandin I2 + NADPH + H+ [Tokumoto 1982]
Cofactors in Sus scrofa: NAD+ (activity less than 1% of that with NADP+) [Watanabe 1980]; NADP+ (utilizes this cofactor exclusively) [Shimizu 1982]; NADP+ (strict specificity for) [Tokumoto 1982]
Inhibitors (-) in Sus scrofa: 11,14-Eicosadienoic acid [Tokumoto 1982]; 3,3',5-Triiodothyroacetic acid [Tokumoto 1982]; arachidonic acid [Tokumoto 1982]; Flufenamic acid [Tokumoto 1982]; indomethacin [Tokumoto 1982]; L-thyroxine [Tokumoto 1982]; linoleic acid [Tokumoto 1982]; N-ethylmaleimide [Tokumoto 1982]; p-chloromercuribenzoate [Tokumoto 1982]; palmitic acid [Tokumoto 1982]
KM in Sus scrofa: 0.0005 mM for NADP+ [Watanabe 1980, Shimizu 1982]; 0.07 mM for Prostaglandin D2 [Watanabe 1980, Shimizu 1982]; 0.0004 mM for NADP+ [Tokumoto 1982]; 0.052 mM for Prostaglandin D2 [Tokumoto 1982]; 0.278 mM for prostaglandin D1 [Tokumoto 1982]; 0.35 mM for prostaglandin E2 [Tokumoto 1982]; 0.4 mM for prostaglandin F2alpha [Tokumoto 1982]; 0.54 mM for prostaglandin I2 [Tokumoto 1982]
Specific activity in Sus scrofa: 0.001795 µmol/min/mg [Watanabe 1980, Shimizu 1982]; 0.0212 µmol/min/mg [Tokumoto 1982]
Source tissue in Sus scrofa: brain [Watanabe 1980, Shimizu 1982, Tokumoto 1982]
Subunits in Sus scrofa: dimer (2 * 28000, SDS-PAGE) [Shimizu 1982]; monomer (1 * 28000, SDS-PAGE) [Tokumoto 1982]; monomer (1 * 29000) [Tokumoto 1982]
Molecular weight in Sus scrofa: 62000 Da [Watanabe 1980]; 28000 Da (2 * 28000, SDS-PAGE) [Shimizu 1982]; 52000-62000 Da (gel filtration) [Shimizu 1982]; 28000 Da (gel electrophoresis) [Tokumoto 1982]; 29000 Da (1 * 29000) [Tokumoto 1982]; 30000 Da (sedimentation equilibrium) [Tokumoto 1982]; 32000 Da (gel filtration) [Tokumoto 1982]; 52000 Da (gel filtration) [Tokumoto 1982]
pH optimum in Sus scrofa: 9 (enzyme assay) [Shimizu 1982]; 9.5 (optimal for reaction with prostaglandins D1, D2, E2 and I2) [Tokumoto 1982]; 9.5-10 (with prostaglandin F2alpha as substrate) [Tokumoto 1982]
Temperature optimum in Sus scrofa: 24 °C (enzyme assay) [Watanabe 1980, Shimizu 1982]
pH stability in Sus scrofa: 7 (most stable at pH 7 with 54% loss of activity, loses 100% activity at pH 5, 70% at pH 6, 76% at pH 8 and 100% at pH 9) [Tokumoto 1982]
Stability in Sus scrofa: enzyme is quite unstable at the low protein concentrations less than 10 mg/ml, sulfhydryl reagents like dithiothreitol, 2-mercaptoethanol and reduced glutathione protect the enzyme from inactivation [Shimizu 1982]
Storage in Sus scrofa: 4°C, at pH 7 for 6 h, 54% loss of enzyme activity [Tokumoto 1982]
Purification in Sus scrofa: partially [Watanabe 1980, Shimizu 1982]

Protein in Homo sapiens: human [Tokumoto 1982]
Natural substrates and products in Homo sapiens: prostaglandin D2 + NADP+ -> 15-ketoprostaglandin D2 + NADPH + H+ (specific inactivation of prostaglandin D2 in the brain, in the central nervous system and also in blood platelets) [Tokumoto 1982]
Substrates and products in Homo sapiens: prostaglandin D2 + NADP+ -> 15-ketoprostaglandin D2 + NADPH + H+ [Tokumoto 1982]
Source tissue in Homo sapiens: blood (platelet) [Tokumoto 1982]; brain [Tokumoto 1982]
Stability in Homo sapiens: unstable [Tokumoto 1982]

References:
[Watanabe 1980] Watanabe, K.; Shimizu, T.; Iguchi, S.; Wakatsuka, H.; Hayashi, M.; Hayaishi, O. An NADP-linked prostaglandin D dehydrogenase in swine brain (1980), J. Biol. Chem., 255, 1779-1782.
[Shimizu 1982] Shimizu, T.; Watanabe, K.; Tokumoto, H.; Hayaishi, O. Isolation of NADP+-dependent PGD2-specific 15-hydroxyprostaglandin dehydrogenase from swine brain (1982), Methods Enzymol., 86, 147-152.
[Tokumoto 1982] Tokumoto, H.; Watanabe, K.; Fukushima, D.; Shimizu, T.; Hayaishi, O. An NADP-linked 15-hydroxyprostaglandin dehydrogenase specific for prostaglandin D2 from swine brain (1982), J. Biol. Chem., 257, 13576-13580.